MNXR152095: flavonol-3-O-glycoside glucosyltransferase

Reaction: UDP (MNXM1102128) + H(+) (MNXM1) + a flavonol 3-O-(beta-D-glucosyl-(1->2)-beta-D-glucosyl (1->2)-beta-D-glucoside) (MNXM734132) = UDP-alpha-D-glucose (MNXM1364019) + a flavonol 3-O beta-D-glucosyl-(1->2)-beta-D-glucoside (MNXM733246)
Mass and charge balanced.
Compounds:
- UDP (MNXM1102128; chebi:58223), C9H11N2O12P2, charge -3, SMILES O=C1C=CN([C@@H]2O[C@H](COP(=O)([O-])OP(=O)([O-])[O-])[C@@H](O)[C@H]2O)C(=O)N1
- H(+) (MNXM1; mnx:PROTON), H, charge 1, SMILES [H+]
- a flavonol 3-O-(beta-D-glucosyl-(1->2)-beta-D-glucosyl (1->2)-beta-D-glucoside) (MNXM734132; metacycM:Flavonol-glucosyl-glucosyl-glucosides), C33H31O18*9, charge 0, SMILES [*]C1=C([*])C([*])=C(C2=C(O[C@@H]3O[C@H](CO)[C@@H](O)[C@H](O)[C@H]3O[C@@H]3O[C@H](CO)[C@@H](O)[C@H](O)[C@H]3O[C@@H]3O[C@H](CO)[C@@H](O)[C@H](O)[C@H]3O)C(=O)C3=C([*])C([*])=C([*])C([*])=C3O2)C([*])=C1[*]
- UDP-alpha-D-glucose (MNXM1364019; chebi:58885), C15H22N2O17P2, charge -2, SMILES O=C1C=CN([C@@H]2O[C@H](COP(=O)([O-])OP(=O)([O-])O[C@H]3O[C@H](CO)[C@@H](O)[C@H](O)[C@H]3O)[C@@H](O)[C@H]2O)C(=O)N1
- a flavonol 3-O beta-D-glucosyl-(1->2)-beta-D-glucoside (MNXM733246; metacycM:Flavonol-glucosyl-glucosides), C27H21O13*9, charge 0, SMILES [*]C1=C([*])C([*])=C(C2=C(O[C@@H]3O[C@H](CO)[C@@H](O)[C@H](O)[C@H]3O[C@@H]3O[C@H](CO)[C@@H](O)[C@H](O)[C@H]3O)C(=O)C3=C([*])C([*])=C([*])C([*])=C3O2)C([*])=C1[*]
EC numbers: 2.4.1.240 (flavonol-3-O-glycoside glucosyltransferase)

The same reaction in each source database:
- MetaCyc 2.4.1.240-RXN: UDP-alpha-D-glucose + a flavonol 3-O beta-D-glucosyl-(1->2)-beta-D-glucoside => UDP + a flavonol 3-O-(beta-D-glucosyl-(1->2)-beta-D-glucosyl (1->2)-beta-D-glucoside) + H+
